Glycolysis in Leuconostoc citreum (strain KM20)

Class: Carbohydrate degradation

Sub-pathway: D-glyceraldehyde 3-phosphate and glycerone phosphate from D-glucose
Step 2 of 4: Glucose-6-phosphate isomerase, gene pgi (LCK_00259), UniProt B1MX40, EC 5.3.1.9
  alpha-D-glucose 6-phosphate = beta-D-fructose 6-phosphate [RHEA:11816]
  Location: Cytoplasm
  Function: Catalyzes the reversible isomerization of glucose-6-phosphate to fructose-6-phosphate.
  Evidence for the pathway: by sequence model

Sub-pathway: pyruvate from D-glyceraldehyde 3-phosphate
Step 2 of 5: Phosphoglycerate kinase, gene pgk (LCK_01611), UniProt B1MW69, EC 2.7.2.3
  (2R)-3-phosphoglycerate + ATP = (2R)-3-phospho-glyceroyl phosphate + ADP [RHEA:14801]
  Location: Cytoplasm
  Evidence for the pathway: by sequence model
Step 4 of 5: Enolase, gene eno (LCK_01543), UniProt B1MVW3, EC 4.2.1.11
  (2R)-2-phosphoglycerate = phosphoenolpyruvate + H2O [RHEA:10164]
  Cofactors: Mg(2+)
  Location: Cytoplasm. Secreted. Cell surface
  Function: Catalyzes the reversible conversion of 2-phosphoglycerate (2-PG) into phosphoenolpyruvate (PEP). It is essential for the degradation of carbohydrates via glycolysis.
  Evidence for the pathway: by sequence model
